6 reactions in ModelSEED biochemistry, ordered through shared intermediates.

1. rxn03057 | 5-Methylthio-5-deoxy-D-ribose-1-phosphate ketol-isomerase | methylthioribose-1-phosphate <=> methylthioribulose-1-phosphate | EC 5.3.1.23; dG'0 -0.8 +/- 0.6 kcal/mol (eQuilibrator)
2. rxn05104 | S-methyl-5-thio-D-ribulose-1-phosphate hydro-lyase | methylthioribulose-1-phosphate => H2O + 2,3-diketo5-methylthio-1-phosphopentane | EC 4.2.1.109; dG'0 -8.6 +/- 0.3 kcal/mol (eQuilibrator)
3. rxn05105 | 2,3-diketo-5-methylthiopentyl-1-phosphate keto---enol-isomerase | 2,3-diketo5-methylthio-1-phosphopentane <=> 2-Hydroxy-3-keto-5-methylthiopentenyl-1-phosphate | EC 3.1.3.77, 5.3.2.5; dG'0 3.6 +/- 0.2 kcal/mol (eQuilibrator)
4. rxn05106 | 2-hydroxy-5-(methylthio)-3-oxopent-1-enyl phosphate phosphohydrolase | H2O + 2-Hydroxy-3-keto-5-methylthiopentenyl-1-phosphate => Phosphate + 1,2-dihydroxy-3-keto-5-methylthiopentene | EC 3.1.3.77, 3.1.3.87; dG'0 -8.0 +/- 0.5 kcal/mol (eQuilibrator)
5. rxn05092 | 1,2-dihydroxy-5-(methylthio)pent-1-en-3-one:oxygen oxidoreductase (formate-forming) | O2 + 1,2-dihydroxy-3-keto-5-methylthiopentene => Formate + 2 H+ + 4-methylthio 2-oxobutyrate | EC 1.13.11.54
6. rxn41389 | unnamed reaction | L-Glutamine + 4-methylthio 2-oxobutyrate <=> L-Methionine + 2-Oxoglutaramate | EC 2.6.1.ag; dG'0 -0.7 +/- 0.8 kcal/mol (eQuilibrator)

The MetaCyc pathway above is S-methyl-5-thio-α-D-ribose 1-phosphate degradation I.
Classes: S-methyl-5-thio-α-D-ribose 1-phosphate degradation; L-methionine Salvage; L-methionine Biosynthesis; Nucleoside and Nucleotide Degradation; Proteinogenic Amino Acid Biosynthesis; Amino Acid Biosynthesis; Degradation/Utilization/Assimilation
Contained in: L-methionine salvage cycle II (plants); L-methionine salvage cycle III; L-methionine salvage cycle I (bacteria and plants)